MNXR176931: RXN-6981.c

Reaction: dimethylarsinous acid (MNXM17303) + H2O (WATER) = dimethylarsinate (MNXM3979)
Not balanced or not checked.
Compounds:
- dimethylarsinous acid (MNXM17303; chebi:23808), C2H7AsO, charge 0, SMILES C[As](C)O
- H2O (WATER; mnx:WATER), H2O, charge 0, SMILES [H]O[H]
- dimethylarsinate (MNXM3979; chebi:16223), C2H6AsO2, charge -1, SMILES C[As](C)(=O)[O-]

The same reaction in each source database:
- ModelSEED rxn24216 (RXN-6981.c): 3 H+ + Cacodylate = H2O + DMAIII
